MNXR152869: Adenosylcobinamide-phosphate synthase

Reaction: adenosylcob(III)inamide (MNXM1103715) + ADP (MNXM40333) + phosphate (MNXM9) = 1-aminopropan-2-ol (MNXM1107675) + ATP (MNXM3) + adenosylcob(III)yrate (MNXM877)
Mass and charge balanced.
EC numbers: 6.3.1.10 (adenosylcobinamide-phosphate synthase)

The same reaction in each source database:
- BiGG ADCPS1 (Adenosylcobinamide-phosphate synthase): Adenosyl cobinamide + ADP C10H12N5O10P2 + H+ + Phosphate = 1-Aminopropan-2-ol + ATP C10H12N5O13P3 + Adenosyl-cobyric acid
